SR 11238
Homo sapiens, Comparative Toxicogenomics Database, MeSH C120232

SR 11238 results in decreased expression of mRNA:
- IVL, TGM1 (PMID 8853895)

Effects on cell and tissue processes:
- SR 11238 results in decreased positive regulation of DNA-binding transcription factor activity, in Bronchi, Epithelial Cells, Cells, Cultured (PMID 8853895)
